PTS: innate immunity interactions
Curated in InnateDB. Organism: Homo sapiens.

PTS physically associates with PTS (physical association). pull down, T cell, embryonic kidney cell line, PMID 16189514; affinity chromatography technology, PMID 16189514; two hybrid, PMID 21516116